Organism: Burkholderia cenocepacia (strain HI2424)

Sub-pathway: protein N(6)-(lipoyl)lysine from octanoyl-[acyl-carrier-protein]
Step 1 of 2: Octanoyltransferase, gene lipB (Bcen2424_2888), UniProt A0KAV9, EC 2.3.1.181
  octanoyl-[ACP] + L-lysyl-[protein] = N(6)-octanoyl-L-lysyl-[protein] + holo-[ACP] + H(+) [RHEA:17665]
  Location: Cytoplasm
  Evidence for the pathway: by sequence model

Pathway: protein lipoylation via endogenous pathway (protein modification) in Burkholderia cenocepacia (strain HI2424).
